Curated chemical-gene interactions, Comparative Toxicogenomics Database
Organism: Homo sapiens

Interactions in context:
- the compound inhibits the reaction [polyhexamethyleneguanidine results in increased secretion of HMGB1 protein] (PMID 30629986)
- the compound inhibits the reaction [polyhexamethyleneguanidine results in increased secretion of IL1B protein] (PMID 30629986)
- Poly Adenosine Diphosphate Ribose inhibits the reaction [PARP1 protein binds to the compound] (PMID 27694308)
- Etoposide metabolite inhibits the reaction [TOP2A protein binds to the compound] (PMID 27533850)
- TOP2A protein binds to and results in increased cleavage of the compound (PMID 27533850)

Effects on cell and tissue processes:
- the compound inhibits the reaction [polyhexamethyleneguanidine results in decreased plasma membrane organization], in THP-1 Cells (PMID 30629986)
- the compound inhibits the reaction [polyhexamethyleneguanidine results in increased positive regulation of cell death], in A549 Cells (PMID 30629986)
- the compound inhibits the reaction [polyhexamethyleneguanidine results in increased positive regulation of cell death], in THP-1 Cells (PMID 30629986)
- the compound inhibits the reaction [polyhexamethyleneguanidine results in increased positive regulation of cell death], in Fetus, Lung, Fibroblasts, Cells, Cultured (PMID 30629986)
- the compound inhibits the reaction [polyhexamethyleneguanidine results in increased positive regulation of reactive oxygen species biosynthetic process], in A549 Cells (PMID 30629986)

Compound: Nucleic Acids, Nucleotides, and Nucleosides (MeSH D009706)
